irgg1 (ZFIN:ZDB-GENE-051212-4)
Organism: Danio rerio
Type: Gene Ontology causal activity model

Annotated activities:
- ZDB-GENE-051212-4 has GTP binding [PMID 16277747]
- ZDB-GENE-051212-4 has GTPase activity [PMID 16277747]